WD Repeat Domain 1 Deficiency Inhibits Neointima Formation in Mice Carotid Artery by Modulation of Smooth Muscle Cell Migration and Proliferation
WD Repeat Domain 1 Deficiency Inhibits Neointima Formation in Mice Carotid Artery by Modulation of Smooth Muscle Cell Migration and Proliferation. JiSheng Hu, et al. Mol Cells. 2020 Aug 31;43(8):749-762. PMC7468582, F9

When the artery is exposed to stimuli (e.g., external force, hypo­xia, or inflammation), cytokines that activate the JAK2/STAT3 pathway are released. Activated STAT3 translocates to the nucleus, where it directly increases the trans­criptional activity and subse­quent expression of WDR1. Ele­vated levels of WDR1 enhance the proliferation and migration of smooth muscle cells. Smooth muscle cell phenotype conversion and the enhancement of migration and proliferation capacities are key factors that promote the formation of vascular intima.

Automatic matches of the figure's words to Homo sapiens gene names (unchecked): JAK2, STAT3, WDR1
